Indole diterpene alkaloid biosynthesis
KEGG reference pathway map00403
Class: Metabolism > Biosynthesis of other secondary metabolites

Indole diterpene alkaloids are a group of meroterpenoids consisting of a partial diterpene structure with four isoprene units and an indole moiety. The common cyclic diterpene skeleton is derived from geranylgeranyl diphosphate (GGPP) and an indole moiety is derived from tryptophan or a tryptophan precursor. They are combined in the initial step of biosynthetic reactions that generate paspaline, the first stable and less modified form required for other forms. Most indole diterpene alkaloids have potent mammalian tremorgenic activities, such as ryegrass staggers in livestock, and some have anti-insect properties. This map shows examples of indole diterpene alkaloids isolated from filamentous fungi.

## Paspaline biosynthesis, geranylgeranyl-PP + indoleglycerol phosphate => paspaline (module M00661)
Step 1: Geranylgeranyl diphosphate + Indoleglycerol phosphate => 3-Geranylgeranylindole. Reaction R10349: Geranylgeranyl diphosphate + Indoleglycerol phosphate <=> 3-Geranylgeranylindole + D-Glyceraldehyde 3-phosphate + Diphosphate. Catalysed by geranylgeranyldiphosphate transferase (PAXC, ATMC, K18385).
Step 2: 3-Geranylgeranylindole => 10,11-Epoxy-3-geranylgeranylindole. Reaction R10350: 3-Geranylgeranylindole + Oxygen + NADPH + H+ <=> 10,11-Epoxy-3-geranylgeranylindole + NADP+ + H2O [EC 1.14.13.-]. Catalysed by FAD dependent monooxygenase (PAXM, ATMM, K18386).
Step 3: Reaction R10352: 10,11-Epoxy-3-geranylgeranylindole <=> Emindole SB. Catalysed by paspaline synthase (PAXB, ATMB, K18387).
Step 4: Emindole SB => 14,15-Epoxyemindole SB. Reaction R10351: Emindole SB + Oxygen + NADPH + H+ <=> 14,15-Epoxyemindole SB + NADP+ + H2O [EC 1.14.13.-]. Catalysed by FAD dependent monooxygenase (PAXM, ATMM, K18386).
Step 5: Reaction R10353: 14,15-Epoxyemindole SB <=> Paspaline. Catalysed by paspaline synthase (PAXB, ATMB, K18387).

## Further reactions
* Paspaline => Paspaline B. Reaction R10371: Paspaline + 2 NADPH + 2 H+ + 2 Oxygen <=> Paspaline B + 2 NADP+ + 3 H2O [EC 1.14.13.-]. Catalysed by cytochrome P450 monooxygenase (PAXP, ATMP, K18388); cytochrome P450 monooxygenase (LTMP, TERP, K18392).
* Paspaline B => 12-Demethyl-11,12-dehydropaspaline. Reaction R10356: Paspaline B + NADPH + H+ + Oxygen <=> 12-Demethyl-11,12-dehydropaspaline + NADP+ + H2O + Formate [EC 1.14.13.-]. Catalysed by cytochrome P450 monooxygenase (PAXP, ATMP, K18388); cytochrome P450 monooxygenase (LTMP, TERP, K18392).
* 12-Demethyl-11,12-dehydropaspaline => beta-PC-M6. Reaction R10357: 12-Demethyl-11,12-dehydropaspaline + Oxygen + NADPH + H+ <=> beta-PC-M6 + NADP+ + H2O [EC 1.14.13.-]. Catalysed by cytochrome P450 monooxygenase (PAXP, ATMP, K18388).
* beta-PC-M6 => 13-Desoxypaxilline. Reaction R10358: beta-PC-M6 + Oxygen + NADPH + H+ <=> 13-Desoxypaxilline + NADP+ + 2 H2O [EC 1.14.13.-]. Catalysed by cytochrome P450 monooxygenase (PAXP, ATMP, K18388).
* 13-Desoxypaxilline => Paxilline. Reaction R10359: 13-Desoxypaxilline + NADPH + H+ + Oxygen <=> Paxilline + NADP+ + H2O [EC 1.14.13.-]. Catalysed by cytochrome P450 monooxygenase (PAXQ, ATMQ, K18389).
* Paxilline => 21,22-Diprenylpaxilline. Reaction R10360: Paxilline + 2 Dimethylallyl diphosphate <=> 21,22-Diprenylpaxilline + 2 Diphosphate. Catalysed by dimethylallyldiphosphate transferase (PAXD, K18390).
* Paxilline => beta-Paxitriol. Reaction R10410: beta-Paxitriol <=> Paxilline.
* Reaction R10566: beta-Paxitriol <=> Penitrem D.
* Reaction R10569: beta-Paxitriol <=> Janthitrem C.
* 13-Desoxypaxilline => Paspalicine. Reaction R10361: 13-Desoxypaxilline + NADPH + Oxygen + H+ <=> Paspalicine + NADP+ + 2 H2O. Catalysed by cytochrome P450 monooxygenase (PAXQ, ATMQ, K18389).
* Paspalicine => Paspalinine. Reaction R10362: Paspalicine + Oxygen + NADPH + H+ <=> Paspalinine + NADP+ + H2O [EC 1.14.13.-]. Catalysed by cytochrome P450 monooxygenase (PAXQ, ATMQ, K18389).
* Paspalinine => Aflatrem. Reaction R10365: Paspalinine + Dimethylallyl diphosphate <=> Aflatrem + Diphosphate [EC 2.5.1.-]. Catalysed by dimethylallyldiphosphate transferase (ATMD, K18391).
* 12-Demethyl-11,12-dehydropaspaline => Terpendole I. Reaction R10379: 12-Demethyl-11,12-dehydropaspaline + 3 Oxygen + 3 NADPH + 3 H+ <=> Terpendole I + 3 NADP+ + 3 H2O [EC 1.14.13.-]. Catalysed by cytochrome P450 monooxygenase (LTMQ, TERQ, K18393).
* Terpendole I => 20,21-Diprenylterpendole I. Reaction R10369: Terpendole I + 2 Dimethylallyl diphosphate <=> 20,21-Diprenylterpendole I + 2 Diphosphate. Catalysed by dimethylallyldiphosphate transferase (LTME, K18394).
* 20,21-Diprenylterpendole I => Lolitriol. Reaction R10367: 20,21-Diprenylterpendole I + 3 Oxygen + 3 NADPH + 3 H+ <=> Lolitriol + 3 NADP+ + 4 H2O [EC 1.14.13.-]. Catalysed by cytochrome P450 monooxygenase (LTMJ, K18395).
* Lolitriol => Lolitrem E. Reaction R10370: Lolitriol + Dimethylallyl diphosphate <=> Lolitrem E + Diphosphate [EC 2.5.1.-]. Catalysed by dimethylallyldiphosphate transferase (LTMF, K18396).
* Lolitrem E => Lolitrem B. Reaction R10368: Lolitrem E + NADPH + Oxygen + H+ <=> Lolitrem B + NADP+ + 2 H2O [EC 1.14.21.-]. Catalysed by cytochrome P450 monooxygenase (LTMK, K18397).
* Terpendole I => Terpendole J. Reaction R10380: Terpendole I + Dimethylallyl diphosphate <=> Terpendole J + Diphosphate [EC 2.5.1.-]. Catalysed by dimethylallyldiphosphate transferase (LTMF, K18396).
* Terpendole J => Terpendole C. Reaction R10381: Terpendole J + NADPH + Oxygen + H+ <=> Terpendole C + NADP+ + 2 H2O [EC 1.14.21.-]. Catalysed by cytochrome P450 monooxygenase (LTMK, K18397).
* Reaction R10382: Terpendole C <=> Terpendole K.
* Terpendole C => 20,21-Diprenylterpendole C. Reaction R10383: Terpendole C + 2 Dimethylallyl diphosphate <=> 20,21-Diprenylterpendole C + 2 Diphosphate. Catalysed by dimethylallyldiphosphate transferase (LTME, K18394).
* 20,21-Diprenylterpendole C => Lolitrem B. Reaction R10694: 20,21-Diprenylterpendole C + 3 Oxygen + 3 NADPH + 3 H+ <=> Lolitrem B + 3 NADP+ + 4 H2O [EC 1.14.13.-]. Catalysed by cytochrome P450 monooxygenase (LTMJ, K18395).
* Terpendole J => 20,21-Diprenylterpendole J. Reaction R10384: Terpendole J + 2 Dimethylallyl diphosphate <=> 20,21-Diprenylterpendole J + 2 Diphosphate. Catalysed by dimethylallyldiphosphate transferase (LTME, K18394).
* 20,21-Diprenylterpendole J => Lolitrem E. Reaction R10692: 20,21-Diprenylterpendole J + 3 Oxygen + 3 NADPH + 3 H+ <=> Lolitrem E + 3 NADP+ + 4 H2O [EC 1.14.13.-]. Catalysed by cytochrome P450 monooxygenase (LTMJ, K18395).
* Reaction R10570: 12-Demethyl-11,12-dehydropaspaline <=> Terpendole B.
* Reaction R10571: Terpendole B <=> 13-Desoxyterpendole I.
* 13-Desoxyterpendole I => Terpendole I. Reaction R10366: 13-Desoxyterpendole I + NADPH + H+ + Oxygen <=> Terpendole I + NADP+ + H2O [EC 1.14.13.-]. Catalysed by cytochrome P450 monooxygenase (LTMQ, TERQ, K18393).
* Reaction R10372: Paspaline B <=> Terpendole G.
* Reaction R10406: Terpendole G <=> Terpendole B.
* Paspaline => Terpendole E. Reaction R10373: Paspaline + Oxygen + NADPH + H+ <=> Terpendole E + NADP+ + H2O [EC 1.14.13.-]. Catalysed by cytochrome P450 monooxygenase (LTMQ, TERQ, K18393).
* Terpendole E => 13-Desoxyterpendole I. Reaction R10376: Terpendole E + 4 NADPH + 4 Oxygen + 4 H+ <=> 13-Desoxyterpendole I + Formate + 4 NADP+ + 5 H2O [EC 1.14.13.-]. Catalysed by cytochrome P450 monooxygenase (LTMP, TERP, K18392).
* Reaction R10405: Terpendole E <=> Terpendole G.

## Modules
* Paspaline biosynthesis, geranylgeranyl-PP + indoleglycerol phosphate => paspaline (M00661)

## Related pathways
* Phenylalanine, tyrosine and tryptophan biosynthesis (map00400)
* Terpenoid backbone biosynthesis (map00900)

## References
* Saikia S et al. The genetic basis for indole-diterpene chemical diversity in filamentous fungi. Mycol Res 112:184-99 (2008) doi:10.1016/j.mycres.2007.06.015
* Saikia S et al. Four gene products are required for the fungal synthesis of the indole-diterpene, paspaline. FEBS Lett 580:1625-30 (2006) doi:10.1016/j.febslet.2006.02.008
* Saikia S et al. Defining paxilline biosynthesis in Penicillium paxilli: functional characterization of two cytochrome P450 monooxygenases. J Biol Chem 282:16829-37 (2007) doi:10.1074/jbc.M701626200
* Nicholson MJ et al. Identification of two aflatrem biosynthesis gene loci in Aspergillus flavus and metabolic engineering of Penicillium paxilli to elucidate their function. Appl Environ Microbiol 75:7469-81 (2009) doi:10.1128/AEM.02146-08
* Saikia S et al. Functional analysis of an indole-diterpene gene cluster for lolitrem B biosynthesis in the grass endosymbiont Epichloe festucae. FEBS Lett 586:2563-9 (2012) doi:10.1016/j.febslet.2012.06.035
* Motoyama T et al. Terpendole E, a kinesin Eg5 inhibitor, is a key biosynthetic intermediate of indole-diterpenes in the producing fungus Chaunopycnis alba. Chem Biol 19:1611-9 (2012) doi:10.1016/j.chembiol.2012.10.010
* PubMed ids linked to this entry: 16494875, 17428785, 18262778, 19801473, 22750140, 23261604
